Transport systems of one family in the Transporter Classification Database (Putative transport proteins).

Uncharacterized protein of 467 aas and 7 - 9 TMSs.
  Example: UP of Candidatus Beckwithbacteria bacterium
  Protein: AKM79847 - AKM79847.1 Uncharacterized protein UY43_C0001G1134 - Candidatus Beckwithbacteria bacterium GW2011_GWC1_49_16 - 7 TMS

Uncharacterized protein of 637 aas and 9 TMSs in a 1 + 4 + 4 arrangement.
  Example: UP of Candidatus Moranbacteria bacterium
  Protein: KKP57663.1 - hypothetical protein UR51_C0013G0008 - Candidatus Moranbacteria bacterium GW2011_GWF1_34_10 - 9 TMS

Uncharacterized protein of 691 aas and 10 TMSs.
  Example: UP of Candidatus Kaiserbacteria bacterium
  Protein: OGG47753.1 - hypothetical protein A2761_02595 - Candidatus Kaiserbacteria bacterium RIFCSPHIGHO2_01_FULL_51_33 - 11 TMS

Uncharacterized protein of 909 aas and 10 TMSs in a 5 + 5 arrangement.
  Example: UP of Candidatus Harrisonbacteria bacterium
  Protein: PIT92713 - PIT92713.1 hypothetical protein COU08_00935 - Candidatus Harrisonbacteria bacterium CG10_big_fil_rev_8_21_14_0_10_42_17 - 10 TMS

Uncharacterized protein with 9 TMSs in a 1 + 8 TMS arrangement.
  Example: UP of Candidatus Saccharibacteria bacterium
  Protein: OJU88075 - OJU88075.1 hypothetical protein BGO17_03815 - Candidatus Saccharibacteria bacterium 49-20 - 9 TMS

Uncharacterized protein of 643 aas and 8 TMSs.
  Example: UP of Candidatus Peregrinibacteria bacterium
  Protein: PIQ77859.1 - hypothetical protein COV81_05945 - Candidatus Peregrinibacteria bacterium CG11_big_fil_rev_8_21_14_0_20_41_10 - 7 TMS

Uncharacterized protein of 949 aas and 12 TMSs in a 1 + 4 + 4 + 3 arrangement.
  Example: UP of Candidatus Nomurabacteria bacterium
  Protein: KKR02063.1 - hypothetical protein UT27_C0003G0020 - Candidatus Nomurabacteria bacterium GW2011_GWD2_39_12 - 12 TMS

Uncharacterized protein of 499 aas and 9 TMSs.
  Example: UP of Candidatus Saccharibacteria bacterium
  Protein: AKM80951.1 - hypothetical protein UW38_C0001G1121 - Candidatus Saccharibacteria bacterium GW2011_GWC2_44_17 - 9 TMS

Uncharacterized protein of 430 aas and 12 TMSs.
  Example: UP of Microgenomates group bacterium
  Protein: KKU20287.1 - hypothetical protein UX32_C0028G0002 - Microgenomates group bacterium GW2011_GWF1_46_12 - 12 TMS

Glycogen phosphorylaseof 586 aas and 12 TMSs.
  Example: GP of Candidatus Peribacter riflensis
  Protein: ALM14346.1 - Glycogen phosphorylase - Candidatus Peribacter riflensis - 12 TMS

Name of this entry: The Uncharacterized Protein from Uncultured Bacteria-3 (UPUB3) Family (TC 9.B.242).